L-methionine biosynthesis via salvage pathway in Stutzerimonas stutzeri (strain A1501) (Pseudomonas stutzeri)

Class: Amino-acid biosynthesis

Sub-pathway: L-methionine from S-methyl-5-thio-alpha-D-ribose 1-phosphate
Step 1 of 6: Methylthioribose-1-phosphate isomerase, gene mtnA (PST_2345), UniProt A4VLZ8, EC 5.3.1.23
  5-(methylsulfanyl)-alpha-D-ribose 1-phosphate = 5-(methylsulfanyl)-D-ribulose 1-phosphate [RHEA:19989]
  Evidence for the pathway: by sequence model
Step 5 of 6: Acireductone dioxygenase, gene mtnD (PST_2431), UniProt A4VM82, EC 1.13.11.54, 1.13.11.53
  1,2-dihydroxy-5-(methylsulfanyl)pent-1-en-3-one + O2 = 3-(methylsulfanyl)propanoate + CO + formate + 2 H(+) [RHEA:14161]
  1,2-dihydroxy-5-(methylsulfanyl)pent-1-en-3-one + O2 = 4-methylsulfanyl-2-oxobutanoate + formate + 2 H(+) [RHEA:24504]
  Cofactors: Fe(2+), Ni(2+)
  Function: Catalyzes 2 different reactions between oxygen and the acireductone 1,2-dihydroxy-3-keto-5-methylthiopentene (DHK-MTPene) depending upon the metal bound in the active site. Fe-containing acireductone dioxygenase (Fe-ARD) produces formate and 2-keto-4-methylthiobutyrate (KMTB), the alpha-ketoacid precursor of methionine in the methionine recycle pathway. Ni-containing acireductone dioxygenase (Ni-ARD) produces methylthiopropionate, carbon monoxide and formate, and does not lie on the methionine recycle pathway.
  Evidence for the pathway: by sequence model
